MNXR201259: reaction in the MetaNetX namespace

Reaction: iodide + H2O2 = hypoiodite + H2O
Mass and charge balanced.
Compounds:
- iodide (MNXM1371248; chebi:16382), I, charge -1, SMILES [I-]
- H2O2 (MNXM732620; chebi:16240), H2O2, charge 0, SMILES [H]OO[H]
- hypoiodite (MNXM738318; chebi:29232), IO, charge -1, SMILES [O-]I
- H2O (WATER; mnx:WATER), H2O, charge 0, SMILES [H]O[H]

The same reaction in each source database:
- Rhea 69420: iodide + H2O2 = hypoiodite + H2O
